reductive acetyl coenzyme A pathway I (homoacetogenic bacteria)

Source: MetaCyc pathway diagram

Identifier: CODH-PWY

Processes:
1. 2 H+ + CO2 + 2 a reduced ferredoxin [iron-sulfur] cluster => 2 an oxidized ferredoxin [iron-sulfur] cluster + CO + H2O
   catalysed by: acetyl-CoA decarbonylase/synthase complex α2ε2 component (CdhB, CdhA) (needs or is activated by Zn2+, a [4Fe-4S] iron-sulfur cluster, Ni2+) (inhibited by hydrogen cyanide); carbon monoxide dehydrogenase (CooS, CooF) (needs or is activated by C-cluster, a [4Fe-4S] iron-sulfur cluster) (inhibited by O2)
2. CO + coenzyme A + a [methyl-Co(III) corrinoid Fe-S protein] => acetyl-CoA + a [Co(I) corrinoid Fe-S protein] + H+
   catalysed by: CdhC
3. 2 H+ + a 5,10-methylenetetrahydrofolate + 2 a reduced ferredoxin [iron-sulfur] cluster => a 5-methyltetrahydrofolate + 2 an oxidized ferredoxin [iron-sulfur] cluster
4. a [Co(I) corrinoid Fe-S protein] + a 5-methyltetrahydrofolate + H+ <=> a tetrahydrofolate + a [methyl-Co(III) corrinoid Fe-S protein]
   catalysed by: AcsE
5. NADPH + CO2 <=> formate + NADP+
   catalysed by: NADP-dependent formate dehydrogenase (FdhB, FdhA) (needs or is activated by selenide, W+6, an iron-sulfur cluster)
6. a tetrahydrofolate + ATP + formate => phosphate + ADP + a 10-formyltetrahydrofolate
   catalysed by: Fhs (needs or is activated by K+, ammonium) (inhibited by phosphate); 10-formyltetrahydrofolate synthetase; C1-THF synthase; FtfL
7. a 10-formyltetrahydrofolate + H+ <=> a 5,10-methenyltetrahydrofolate + H2O
   catalysed by: FchA; FolD; 5,10-methylenetetrahydrofolate dehydrogenase [multifunctional]; 5,10-methylenetetrahydrofolate dehydrogenase [multifunctional] (inhibited by 7,8-dihydrofolate monoglutamate); C1-THF synthase; methenyltetrahydrofolate cyclohydrolase; FolD (inhibited by 10-formyl-tetrahydrofolate mono-L-glutamate)
8. NADPH + a 5,10-methenyltetrahydrofolate <=> NADP+ + a 5,10-methylenetetrahydrofolate
   catalysed by: 5,10-methylenetetrahydrofolate dehydrogenase [multifunctional]; FolD; methylenetetrahydrofolate dehydrogenase (inhibited by ATP); FolD (inhibited by IMP, GTP, tris, 10-formyl-tetrahydrofolate mono-L-glutamate, 2-mercaptoethanol, ATP); FolD (inhibited by NAD+); C1-THF synthase; MtdA
9. a 5,10-methylenetetrahydrofolate + H+ + NADH => NAD+ + a 5-methyltetrahydrofolate
   catalysed by: 5,10-methylenetetrahydrofolate reductase; MetF
